The microglia in Alzheimer’s disease
The Relationship between Iron Dyshomeostasis and Amyloidogenesis in Alzheimer’s Disease: Two Sides of the Same Coin. Douglas G. Peters, et al. Neurobiol Dis. ;81:49-65. PMC4672943, F6

The microglia in Alzheimer’s disease. A) Microglia are drawn to the site of amyloidosis and astrogliosis via NTBI ATP and Aβ chemotaxis. B) Microglia recognize Aβ via the CD36-CD47 receptor system leading to the phagocytosis Aβ fibrils and bound iron. C) Amyloid is normally degraded via the lysosomal pathway and ferrous iron is stored in ferritin. In the Alzheimer’s disease state, excess iron and amyloid overwhelm the lysosome and the decreased pH provides a suitable environment for amyloid aggregation. D) ROS/RNS produced from redox cycling of iron impairs the lysosomal breakdown of Aβ and promotes cleavage and neurotoxicity of tau,. E) Ferritin can be secreted from microglia through a non-classical secretory pathway. This process is impaired in AD, leading to an imbalance of iron transport to oligodendrocytes. F) Microvesicles secreted from activate microglia interact with soluble Aβ to form amyloid oligomers that cause oligodendrotoxicity and neurotoxicity. G) Macropinocytosis of exosomes produced by damaged oligodendrocytes cause microglia to facilitate myelin degradation and inflammation. H) Hypoxic conditions increase IRPs and TfR expression, leading to an increase in ROS and further cytokine release.

Possible Homo sapiens genes, matched automatically to the figure's text: TFRC, NR5A2, CD36
